SPANXN3: innate immunity interactions
Curated in InnateDB. Organism: Homo sapiens.

APP interacts with SPANXN3 (physical association). protein array, PMID 21832049